Organism: Escherichia coli K-12
Assembly: Heterotetramer

Components:
- fimF (Protein FimF, UniProt P08189), 2 copies
- fimG (Protein FimG, UniProt P08190), 1 copy
- fimH (Type 1 fimbrin D-mannose specific adhesin, UniProt P08191), 1 copy

PDB structures: 3bfw, 3bfq
Evidence: physical interaction evidence used in manual assertion (ECO:0000353); intact:EBI-2679321
References: PMID 21572990, PMID 20570733

Complex: Fimbrial Tip Complex FimFGH
Complex Portal accession: CPX-2855

Forms the linear tip of the Type1 fimbria, a macromolecular cell surface structure required for cellular adhesion. The fimbria consists of a 1-2 um long fimbrial rod, built by thousands of copies of the non-adhesive major subunit, FimA (P04128). The tip is optimized to have a dual functionality: flexible exploration and force sensing. The FimFGH subunits interact through donor strand complementation where a beta-strand from one subunit completes the beta-sandwich structure of the neighboring subunit. FimH contains a lectin domain which binds mannose derivatives on the surface of neighboring cells.

Properties: The mannose-binding lectin domain of the apex-positioned adhesive protein FimH is docked to the anchoring pilin domain in a distinct hook. The hooked conformation is highly stable under no force conditions but allows an easy separation of the domains upon application of force, allowing the lectin domain to switch from a low- to a high-affinity state. The conformation between the FimH pilin domain and the adjacent FimG subunit of the tip is open and stable even when force is applied, providing an extended lever arm for the hook unhinging under shear. The conformation between FimG and FimF subunits is highly flexible even in the absence of force, allowing lateral and rotational flexibility to efficiently explore target surfaces. An additional molecule, FimC (P31697) co-crysallises and co-purifies with this complex but is a chaperone molecule which provides a surrogate donor strand before delivery of each subunit to the growing fimbria.

Gene Ontology: pilus tip (GO:0009419); cell adhesion (GO:0031589); cell adhesion (GO:0007155); mechanosensory behavior (GO:0007638); mannose binding (GO:0005537)